PFKFB3 (Homo sapiens): relations recorded in HumanCyc
These relations were computed from reaction records, so a cited paper may support only one of the underlying steps.

PFKFB3 catalyses a step that follows the step catalysed by FBP1 [PMID 2837207, 3052289, 7574501, 8387495, 9382095, 9464277 and 4 more]; FBP2 [PMID 2837207, 3052289, 7574501, 9382095, 9464277, 9678974 and 3 more]; GNPDA1 [PMID 2837207, 3052289, 7574501, 9438414, 9464277, 9714720 and 5 more]; GNPDA2 [PMID 2837207, 3052289, 7574501, 9438414, 9464277, 9714720 and 5 more]; GPI [PMID 819039, 2241164, 8530082, 17499765, 19064002]; MPI [PMID 17499765]; TALDO1 [PMID 2837207, 3052289, 7574501, 8300619, 9464277, 10095107 and 4 more]; TKT [PMID 2837207, 3052289, 7574501, 8419340, 9357955, 9464277 and 3 more]; TKTL1 [PMID 17499765]; TKTL2 [PMID 17499765].
PFKFB3 catalyses a step that precedes the step catalysed by GFPT1 [PMID 1460020, 10198162, 11842094, 17499765]; GFPT2 [PMID 1460020, 10198162, 11842094, 17499765]; GNPDA1 [PMID 17499765]; GNPDA2 [PMID 17499765]; GPI [PMID 819039, 2241164, 8530082, 17499765, 19064002]; MPI [PMID 17499765]; PFKL [PMID 17499765, 22923583]; PFKM [PMID 4241008, 17499765]; PFKP [PMID 4241008, 17499765].